(R)-2-Hydroxystearate
KEGG compound C03042
Also called: (R)-2-Hydroxystearic acid; (R)-2-Hydroxyoctadecanoate; (R)-2-Hydroxyoctadecanoic acid

[Properties]
- Formula: C18H36O3
- Exact mass: 300.2664
- Mol weight: 300.48

[Reactions]
- (R)-2-Hydroxystearate + NAD+ <=> 2-Oxooctadecanoic acid + NADH + H+ (R03021, EC 1.1.1.98)

[Classification]
- Lipids > FA  Fatty acyls > FA01 Fatty Acids and Conjugates > FA0105 Hydroxy fatty acids
- Lipids > FA  Fatty acyls > FA02 Octadecanoids > FA0200 Other Octadecanoids

[Cross-references]
- CAS: 629-22-1
- PubChem: 5945
- LIPIDMAPS: LMFA02000195
- NIKKAJI: J95.427F
